PPM1D: pathway-derived functional interactions
Reactome functional interaction network. Organism: Homo sapiens.

- PPM1D acts on [activation] MDM2.
- PPM1D acts on [catalysis] CBFB, RUNX2.
- PPM1D is acted on by [expression control] BATF, CTCF, MYC.